crotamiton
Homo sapiens, Comparative Toxicogenomics Database, MeSH C005553

Crotamiton results in increased activity of protein:
- NR1I3 (PMID 28927721)
